Text mining of the figure suggests these Homo sapiens genes: BAD, BAX, BCL2, CCNB1, CDK2

Caption: Fumigaclavine C-induced apoptosis in MCF-7 breast cancer cells through the mitochondrial pathway.
Paper: Fumigaclavine C from a Marine-Derived Fungus Aspergillus Fumigatus Induces Apoptosis in MCF-7 Breast Cancer Cells. Yong-Xin Li, et al. Mar Drugs. 2013 Dec;11(12):5063-5086. PMC3877903, Figure 9
Pathway figure: Fumigaclavine C-induced apoptosis in MCF-7 breast cancer cells through the mitochondrial pathway
